SPARC
Type: protein
Organism: Homo sapiens
Identifier: P09486
Protein name: SPARC

Curated causal relations that act on it:
1. ETS2 (Protein C-ets-2) increases the expression of SPARC by transcriptional regulation.
  Evidence (PMID 11175361; Mus musculus): Ets2 is expressed at high levels during the differentiation and matrix mineralization phases of MC3T3-E1 culture. In addition, several extracellular matrix (ECM) associated gene products are targets of Ets2. Some of these matrix associated genes include: bone sialoprotein, osteonectin, osteocalcin and osteopontin
2. SATB1 (DNA-binding protein SATB1) increases the expression of SPARC by transcriptional regulation (indirect).
  Evidence (PMID 17343824; Homo sapiens, K-562 cell): In this study, a SATB1 eukaryotic expression plasmid was transfected into the human erythroleukemia K562 cell line and individual clones that stably over-expressed the SATB1 protein were isolated. Microarray analysis revealed that hundreds of genes were either up- or down-regulated in the SATB1 over-expressing K562 cell lines. One of these was the extra-cellular matrix glycoprotein, SPARC (human secreted protein acidic and rich in cysteine). siRNA knock-down of SATB1 also reduced SPARC expression, which was consistent with elevated SPARC levels in the SATB1 over-expressing cell line.
3. SMOC1 (SPARC-related modular calcium-binding protein 1) increases the expression of SPARC by transcriptional regulation (indirect).
  Evidence (PMID 20359165; Homo sapiens): The expression of several osteoblast differentiation markers (ALP, COL1, OPN, ON, BSP and OC) was higher in SMOC1-overexpressing cells than in emptyvector-expressing cells
4. VHL (von Hippel-Lindau disease tumor suppressor) increases the expression of SPARC by transcriptional regulation (indirect).
  Evidence (PMID 15824735; Homo sapiens, renal cell carcinoma cell): three of the nine targets had been identified previously as candidate TSGs (DOC-2/DAB2, CDKN1C and SPARC) and all were upregulated by wild-type pVHL.